Relations between molecules in a Saccharomyces cerevisiae pathway from KEGG.
These relations were computed from reaction records, so a cited paper may support only one of the underlying steps.

indole-3-acetamide is consumed under control of AMD2.
Each of coenzyme A, 2-oxoadipic acid is used to produce glutaryl-CoA [PMID 2188967, 9727038, 11752427, 15946682].
3-hydroxyanthranilic acid is used to produce 3-hydroxy-L-kynurenine, Cinnavalininate, hydrogen peroxide, superoxide.
L-glutamic acid is used to produce 2-oxoglutaric acid, L-kynurenine, L-tryptophan.
indole-3-acetamide is used to produce ammonia, indole-3-acetic acid.
indole-3-acetic acid is used to produce indol-3-ylacetaldehyde.
melatonin is used to produce 6-hydroxymelatonin, Formyl-N-acetyl-5-methoxykynurenamine.
L-tryptophan is used to produce 3-(indol-3-yl)pyruvic acid, L-glutamic acid, Trp-tRNA(Trp), adenosine 5'-monophosphate.
L-kynurenine is used to produce L-glutamic acid; 3-hydroxy-L-kynurenine [PMID 10672018]; 4-(2-aminophenyl)-2,4-dioxobutanoic acid [PMID 7883047, 8294935, 13069505, 15364907, 18056995, 19338303].
L-alanine is used to produce 3-hydroxy-L-kynurenine.
3-hydroxy-L-kynurenine is used to produce 3-hydroxyanthranilic acid [PMID 9180257]; 4-(2-amino-3-hydroxyphenyl)-2,4-dioxobutanoic acid, L-alanine, L-glutamic acid, L-kynurenine.
4-(2-aminophenyl)-2,4-dioxobutanoic acid is used to produce 2-oxoglutaric acid, L-kynurenine.
5-hydroxy-L-tryptophan is used to produce 3-(5-hydroxyindol-3-yl)pyruvic acid, C05648, L-glutamic acid.
indol-3-ylacetaldehyde is used to produce indole-3-acetic acid.
C05648 is used to produce 5-hydroxy-L-kynurenine, formic acid.
(5-hydroxyindol-3-yl)acetic acid is used to produce (5-hydroxyindol-3-yl)acetaldehyde.
serotonin is used to produce formyl-5-hydroxykynurenamine.
tRNA(Trp) is used to produce Trp-tRNA(Trp), adenosine 5'-monophosphate.
3-(indol-3-yl)pyruvic acid is used to produce 2-oxoglutaric acid, L-tryptophan.
L-Formylkynurenine is used to produce L-alanine, N-formylanthranilic acid.
2-oxoglutaric acid is used to produce 3-(5-hydroxyindol-3-yl)pyruvic acid, 3-(indol-3-yl)pyruvic acid, 4-(2-amino-3-hydroxyphenyl)-2,4-dioxobutanoic acid, L-glutamic acid; 4-(2-aminophenyl)-2,4-dioxobutanoic acid [PMID 13069505, 18056995].
N-formylanthranilic acid is used to produce anthranilic acid, formic acid.
(5-hydroxyindol-3-yl)acetaldehyde is used to produce (5-hydroxyindol-3-yl)acetic acid [PMID 8778744, 17010132].
AMD2 controls production of ammonia, indole-3-acetic acid.
coenzyme A reacts with 2-oxoadipic acid [PMID 2188967, 9727038, 11752427, 15946682].
3-hydroxyanthranilic acid reacts with L-alanine.
L-glutamic acid reacts with 3-(indol-3-yl)pyruvic acid, 4-(2-aminophenyl)-2,4-dioxobutanoic acid.
L-tryptophan reacts with 2-oxoglutaric acid, tRNA(Trp).
L-kynurenine reacts with 2-oxoglutaric acid [PMID 13069505, 18056995].
Each of 3-hydroxy-L-kynurenine, 5-hydroxy-L-tryptophan reacts with 2-oxoglutaric acid.

Genes (1): AMD2
Small molecules (38): (5-hydroxyindol-3-yl)acetaldehyde; (5-hydroxyindol-3-yl)acetic acid; 2-oxoadipic acid; 2-oxoglutaric acid; 3-(5-hydroxyindol-3-yl)pyruvic acid; 3-(indol-3-yl)pyruvic acid; 3-hydroxy-L-kynurenine; 3-hydroxyanthranilic acid; 4-(2-amino-3-hydroxyphenyl)-2,4-dioxobutanoic acid; 4-(2-aminophenyl)-2,4-dioxobutanoic acid; 5-hydroxy-L-kynurenine; 5-hydroxy-L-tryptophan; 6-hydroxymelatonin; C05648; Cinnavalininate; Formyl-N-acetyl-5-methoxykynurenamine; L-Formylkynurenine; L-alanine; L-glutamic acid; L-kynurenine; L-tryptophan; N-formylanthranilic acid; Trp-tRNA(Trp); adenosine 5'-monophosphate; ammonia; anthranilic acid; coenzyme A; formic acid; formyl-5-hydroxykynurenamine; glutaryl-CoA; hydrogen peroxide; indol-3-ylacetaldehyde; indole-3-acetamide; indole-3-acetic acid; melatonin; serotonin; superoxide; tRNA(Trp)

Pathway: Tryptophan metabolism
Linked maps: Aminoacyl-tRNA biosynthesis; Benzoate degradation; Phenylalanine, tyrosine and tryptophan biosynthesis